MNXR190084: UDP-6-sulfo-6-deoxyglucose sulfohydrolase

Reaction: UDP-alpha-D-glucose + H(+) + sulfite = UDP-alpha-D-6-sulfoquinovose + H2O
Mass and charge balanced.
Compounds:
- UDP-alpha-D-glucose (MNXM1364019; chebi:58885), C15H22N2O17P2, charge -2, SMILES O=C1C=CN([C@@H]2O[C@H](COP(=O)([O-])OP(=O)([O-])O[C@H]3O[C@H](CO)[C@@H](O)[C@H](O)[C@H]3O)[C@@H](O)[C@H]2O)C(=O)N1
- H(+) (MNXM1; mnx:PROTON), H, charge 1, SMILES [H+]
- sulfite (MNXM726339; chebi:17359), O3S, charge -2, SMILES O=S([O-])[O-]
- UDP-alpha-D-6-sulfoquinovose (MNXM3379; chebi:60009), C15H21N2O19P2S, charge -3, SMILES O=C1C=CN([C@@H]2O[C@H](COP(=O)([O-])OP(=O)([O-])O[C@H]3O[C@H](CS(=O)(=O)[O-])[C@@H](O)[C@H](O)[C@H]3O)[C@@H](O)[C@H]2O)C(=O)N1
- H2O (WATER; mnx:WATER), H2O, charge 0, SMILES [H]O[H]
EC numbers: 3.13.1.1 (UDP-sulfoquinovose synthase)

The same reaction in each source database:
- BiGG SQD1 (UDP-6-sulfo-6-deoxyglucose sulfohydrolase): H2O H2O + UDP-6-sulfoquinovose = H+ + Sulfite + UDPglucose
- BiGG UDPSQS (UDP-sulfoquinovose synthase): H2O H2O + UDP-6-sulfoquinovose = Sulfite + UDPglucose
- BiGG UDPSQS_h (UDP-sulfoquinovose synthase): H2O H2O + UDP-6-sulfoquinovose = H+ + Sulfite + UDPglucose
- KEGG R05775 (UDP-6-sulfo-6-deoxyglucose sulfohydrolase): UDP-glucose + Sulfite <=> UDP-6-sulfoquinovose + H2O
- MetaCyc RXN-1223: UDP-alpha-D-sulfoquinovopyranose + H2O <= UDP-alpha-D-glucose + sulfite + H+
- Rhea 13197: sulfite + UDP-alpha-D-glucose + H(+) = UDP-alpha-D-6-sulfoquinovose + H2O
- ModelSEED rxn04027 (UDP-6-sulfo-6-deoxyglucose sulfohydrolase; R05775; UDP-sulfoquinovose synthase; UDPsulfoquinovose synthase; sulfite:UDP-glucose sulfotransferase): UDP-glucose + Sulfite = H2O + UDP-6-sulfoquinovose
- ModelSEED rxn22637 (UDPsulfoquinovose synthase; RXN-1223.d; UDP-6-sulfo-6-deoxyglucose sulfohydrolase; UDP-sulfoquinovose synthase; sulfite:UDP-glucose sulfotransferase): UDP-glucose + Sulfite = H2O + UDP-6-sulfoquinovose
- ModelSEED rxn30780 (RXN-1223; UDP-6-sulfo-6-deoxyglucose sulfohydrolase; UDP-sulfoquinovose synthase; UDPsulfoquinovose synthase; reac_646; sulfite:UDP-glucose sulfotransferase): UDP-glucose + Sulfite = H2O + UDP-6-sulfoquinovose
- VMH SQD1: Water + UDP-6-sulfoquinovose => h + Sulfite + UDPglucose
